Relations of Homo sapiens LINC02806 in Comparative Toxicogenomics Database, through Pathway Commons

LINC02806 is affected by cyclosporin A [PMID 33631201].